# Genomoviridae capsid protein
KEGG ortholog K27021
Symbol: gp1
